A human disease entry

Drugs
Prednisolone sodium phosphate
Prednisone

Name of this disease: Relapsing polychondritis
KEGG disease H01758
Category: Musculoskeletal disease

Relapsing polychondritis (RP) is a rare multisystemic disease widely accepted as a complex autoimmune disorder affecting proteoglycan-rich structures and cartilaginous tissues, including the ear, nose, larynx, trachea, bronchi, peripheral joints, eye, heart, and skin, with high risk of misdiagnosis. The clinical spectrum may vary from intermittent inflammatory episodes leading to unesthetic structural deformities to life-threatening cardiopulmonary manifestations, such as airway collapse and valvular regurgitation. The diagnosis of RP is largely based on the clinical features and the role of laboratory investigations is purely supportive and to rule out other related or associated systemic diseases. Treatment in RP is largely symptomatic and a standard management protocol is yet to be established due to its rarity.

Classification
Human diseases in ICD-11 classification > 15 Diseases of the musculoskeletal system or connective tissue > Osteopathies or chondropathies > FB82  Chondropathies

Cross-references
ICD-11: FB82.3
MeSH: D011081

References
Sharma A et al. Relapsing polychondritis: a review. Clin Rheumatol 32:1575-83 (2013) doi:10.1007/s10067-013-2328-x
Cantarini L et al. Diagnosis and classification of relapsing polychondritis. J Autoimmun 48-49:53-9 (2014) doi:10.1016/j.jaut.2014.01.026
Vitale A et al. Relapsing Polychondritis: an Update on Pathogenesis, Clinical Features, Diagnostic Tools, and Therapeutic Perspectives. Curr Rheumatol Rep 18:3 (2016) doi:10.1007/s11926-015-0549-5
